Organism: Homo sapiens

Receptors in cell-cell communication lists:
IGF1R (Insulin-like growth factor 1 receptor): listed by Baccin 2019 (via LIANA), CellCall (via LIANA), CellChatDB (via LIANA), CellChatDB v2, CellPhoneDB (via LIANA), CellPhoneDB v5, CellTalkDB, Cellinker (via LIANA), ConnectomeDB2025, EMBRACE (via LIANA), Guide to Pharmacology (via LIANA), ICELLNET v2, LIANA consensus, LRdb, NicheNet v1, NicheNet v2, OmniPath ligrecextra, Pavlicev 2017, Qiao 2014, Ramilowski 2015, connectomeDB2020, iTALK; IGF signalling; secreted signaling; Signaling by Insulin-like growth factor; ligand-receptor; Growth factor; secreted ligand; literature supported; stimulation; growth factor; PMID 14604834, 27102148, 9972281, 35304516, 20980691, 33961781, 11867533, 22810696, 30231881, 32459985, 23331499
IGF2R (Cation-independent mannose-6-phosphate receptor): listed by Baccin 2019 (via LIANA), CellChatDB (via LIANA), CellChatDB v2, CellPhoneDB (via LIANA), CellPhoneDB v5, CellTalkDB, Cellinker (via LIANA), ConnectomeDB2025, EMBRACE (via LIANA), HPMR (via LIANA), ICELLNET v2, LIANA consensus, LRdb, NicheNet v1, NicheNet v2, OmniPath ligrecextra, Pavlicev 2017, Qiao 2014, Ramilowski 2015, connectomeDB2020, iTALK; IGF signalling; secreted signaling; Signaling by Insulin-like growth factor; ligand-receptor; Growth factor; secreted ligand; literature supported; stimulation; growth factor; PMID 14604834, 2964083, 7797478, 9722981, 20980691, 18046459, 23197533, 17850746, 11502794, 2852162, 11867533
INSR (Insulin receptor): listed by Baccin 2019 (via LIANA), CellCall (via LIANA), CellTalkDB, Cellinker (via LIANA), ConnectomeDB2025, EMBRACE (via LIANA), LIANA consensus, LRdb, NicheNet v1, NicheNet v2, OmniPath ligrecextra, Qiao 2014, Ramilowski 2015, connectomeDB2020, iTALK; secreted ligand; inferred from the human pair; literature supported; stimulation; growth factor; PMID 9281335, 9722981, 33961781, 38521788
ITGA6+ITGB4: listed by CellChatDB (via LIANA), CellChatDB v2, Cellinker (via LIANA), LIANA consensus; IGF signalling; secreted signaling; PMID 28190785, 28873464
ITGAV+ITGB3: listed by CellChatDB (via LIANA), CellChatDB v2, Cellinker (via LIANA), LIANA consensus; IGF signalling; secreted signaling; PMID 28190785, 28873464
GPR152 (Probable G protein-coupled receptor 152): listed by CellPhoneDB (via LIANA), LIANA consensus
ITGA6 (Integrin alpha-6): listed by ConnectomeDB2025, NicheNet v2; PMID 28873464
ITGAV (Integrin alpha-V): listed by ConnectomeDB2025, NicheNet v2; PMID 28873464
ITGB3 (Integrin beta-3): listed by ConnectomeDB2025, NicheNet v2; PMID 28873464
ITGB4 (Integrin beta-4): listed by ConnectomeDB2025, NicheNet v2; PMID 28873464
VTN (Vitronectin): listed by NicheNet v1, Qiao 2014; predicted
M6PR (Cation-dependent mannose-6-phosphate receptor): listed by ConnectomeDB2025; inferred from the human pair; PMID 2963812

Ligand: IGF2
Protein name: Insulin-like growth factor 2